EC 2.5.1.31: ditrans,polycis-undecaprenyl-diphosphate synthase [(2E,6E)-farnesyl-diphosphate specific] (BRENDA) (part 1 of 7)
Reaction: (2E,6E)-farnesyl diphosphate + 8 isopentenyl diphosphate = 8 diphosphate + ditrans,octacis-undecaprenyl diphosphate
Class: Transferases > Transferring alkyl or aryl groups, other than methyl groups > Transferring alkyl or aryl groups, other than methyl groups (only sub-subclass identified to date)
Synonyms: bactoprenyl-diphosphate synthase, C55-OO synthetase, C55PP synthetase, cis,polyprenyl diphosphate synthase, cis-prenyl chain elongating enzyme, cis-type undecaprenyl pyrophosphate synthase, CPDS, DDPPs, dehydrodolichyl diphosphate synthase, di-trans,poly-cis-decaprenylcistransferase, di-trans,poly-cis-undecaprenyl-diphosphate synthase, More, synthetase, undecaprenyl pyrophosphate, undecaprenyl diphosphate synthase, undecaprenyl diphosphate synthetase, undecaprenyl pyrophosphate synthase, undecaprenyl pyrophosphate synthetase, undecaprenyl-diphosphate synthase, undecaprenyl-pyrophosphate synthase, UPP synthase, UPP synthetase, UPP, C55 synthase, UPPs, UPS, Z-prenyl diphosphate synthase
BRENDA pathways: peptidoglycan biosynthesis
KEGG pathways: Biosynthesis of secondary metabolites; Peptidoglycan biosynthesis; Terpenoid backbone biosynthesis
MetaCyc pathways: all trans undecaprenyl diphosphate biosynthesis; di-trans,poly-cis-undecaprenyl phosphate biosynthesis

Protein in Escherichia coli: studied in [Baba 1985, Fujisaki 1986, Pan 2000a, Shimizu 1998, Chen 2002a, Pan 2000b, Chen 2005, Chang 2003a, Chang 2004, Takahashi 2006, Guo 2007, Chang 2003b, Chen 2002b, Teng 2011]; ispU (P60472) [Ko 2001, Guo 2005, Kuo 2008, Dodbele 2014, Zhu 2015, Jukic 2016, Grabinska 2016]; XL2-Blue and BL21(DE3)(pLysS) [Apfel 1999]; gene uppS [Teng 2012, Rush 2010]; ispU (P60472) (gene uppsS) [Farha 2015]; ispU (P60472) (BW25113; ispU (P60472): BW 25113) [Czarny 2016]
Reaction and mechanism in Escherichia coli: (2E,6E)-farnesyl diphosphate + 8 isopentenyl diphosphate = 8 diphosphate + ditrans,octacis-undecaprenyl diphosphate (active site structure and catalytic mechanism) [Chang 2003a]; (2E,6E)-farnesyl diphosphate + 8 isopentenyl diphosphate = 8 diphosphate + ditrans,octacis-undecaprenyl diphosphate (active site structure, detailed catalytic mechanism, substrate binding mechanism, D26, H43, S71, N74, and R77 are involved) [Guo 2005]; (2E,6E)-farnesyl diphosphate + 8 isopentenyl diphosphate = 8 diphosphate + ditrans,octacis-undecaprenyl diphosphate (substrate binding mode and catalytic mechanism involving active site residue Asp26 which serves as general base, overview) [Chang 2004]; (2E,6E)-farnesyl diphosphate + 8 isopentenyl diphosphate = 8 diphosphate + ditrans,octacis-undecaprenyl diphosphate (ditrans,octacis-undecaprenyl diphosphate substrate binding mode and catalytic mechanism involving active site residue Asp26 which serves as general base, overview) [Chang 2004]; (2E,6E)-farnesyl diphosphate + 8 isopentenyl diphosphate = 8 diphosphate + ditrans,octacis-undecaprenyl diphosphate (catalytic mechanism, overview) [Teng 2012]
Natural substrates and products in Escherichia coli: (2E,6E)-farnesyl diphosphate + 8 isopentenyl diphosphate -> 8 diphosphate + ditrans,octacis-undecaprenyl diphosphate (catalyzes the condensation of eight molecules of isopentenyl pyrophosphate (IPP) with farnesyl diphosphate (FPP) to generate C55 undecaprenyl diphosphate. With a variety of different ratios of enzyme to substrate and FPP to IPP in the presence or absence of Triton, different product distributions are found) [Pan 2000a]; farnesyl diphosphate + isopentenyl diphosphate -> diphosphate + di-trans-poly-cis-undecaprenyl diphosphate (consecutive condensation of 8 molecules of isopentenyl diphosphate with farnesyl diphosphate to form the lipid carrier undecaprenyl diphosphate to mediate bacterial peptidoglycan synthesis, the final product has C55-C60 chain length, molecular 3D-structural modeling of the reaction product) [Chen 2005]; farnesyl diphosphate + isopentenyl diphosphate -> diphosphate + di-trans-poly-cis-undecaprenyl diphosphate (consecutive condensation of 8 molecules of isopentenyl diphosphate with farnesyl diphosphate to form the lipid carrier undecaprenyl diphosphate to mediate bacterial peptidoglycan synthesis) [Chang 2003a, Guo 2005]; catalyzes the consecutive condensation reactions of a farnesyl diphosphate (FPP) with eight isopentenyl diphosphates (IPP), in which new cis-double bonds are formed, to generate undecaprenyl diphosphate that serves as a lipid carrier for peptidoglycan synthesis of bacterial cell wall [Guo 2005]; farnesyl diphosphate + isopentenyl diphosphate -> diphosphate + di-trans-poly-cis-undecaprenyl diphosphate (consecutive condensation of 8 molecules of isopentenyl diphosphate with farnesyl diphosphate to form the lipid carrier undecaprenyl diphosphate to mediate bacterial peptidoglycan synthesis, the final product has C55 chain length) [Chang 2004]; (2E,6E)-farnesyl diphosphate + 8 isopentenyl diphosphate -> 8 diphosphate + ditrans,octacis-undecaprenyl diphosphate [Teng 2011, Dodbele 2014, Farha 2015, Czarny 2016]; (2E,6E)-farnesyl diphosphate + 8 isopentenyl diphosphate -> 8 diphosphate + ditrans,octacis-undecaprenyl diphosphate (UPPS catalyzes eight consecutive condensation steps of IPP with FPP to form C55 final product) [Teng 2012]; (2E,6E)-farnesyl diphosphate + 8 isopentenyl diphosphate -> 8 diphosphate + ditrans,octacis-undecaprenyl diphosphate (the enzyme is responsible for the biogenesis of undecaprenyl phosphate, an indispensable glycosyl carrier lipid in bacterial cell wall biosynthesis) [Grabinska 2016]
Substrates and products in Escherichia coli: isopentenyl diphosphate + (E,E)-(2-diazo-3-trifluoropropionyloxy)geranyl diphosphate -> (E,E)-(2-diazo-3-trifluoropropionyloxy)polyprenyl diphosphate + diphosphate [Baba 1985]; isopentenyl diphosphate + farnesyl diphosphate -> C55-polyprenyl diphosphate + C50-polyprenyl diphosphate + diphosphate (trans,trans-farnesyl diphosphate) [Baba 1985]; farnesyl diphosphate + 8 isopentenyl diphosphate -> 8 diphosphate + undecaprenyl diphosphate (neither dimethylallyl diphosphate nor geranyl diphosphate act as priming substrate for the enzyme) [Fujisaki 1986]; isopentenyl diphosphate + farnesyl diphosphate -> C55-polyprenyl diphosphate + C50-polyprenyl diphosphate + diphosphate (product: with 0.02% Triton X-100 the main product is the C55-compound, C50-compound is the minor product. With 0.1% Triton X-100 the C50-polyprenyl diphosphate is the main product, the C55-polyprenyl diphosphate and the C45-polyprenyl diphosphate are minor products. With 0.5% Triton X-100 the C50-polyprenyl diphosphate compound and the C45-compound are the main products, the C55-compound is not formed) [Fujisaki 1986]; (2E,6E)-farnesyl diphosphate + 8 isopentenyl diphosphate -> 8 diphosphate + ditrans,octacis-undecaprenyl diphosphate [Pan 2000a, Shimizu 1998, Ko 2001, Chen 2002a, Pan 2000b, Chen 2005, Chang 2003a, Guo 2005, Chang 2004, Kuo 2008, Chang 2003b, Chen 2002b, Teng 2012, Zhu 2015, Grabinska 2016]; (2E,6E)-farnesyl diphosphate + 8 isopentenyl diphosphate -> 8 diphosphate + ditrans,octacis-undecaprenyl diphosphate (product: quantification of product distribution of UPPs catalyzed coupling of (2E,6E)-farnesyl diphosphate and isopentenyl diphosphate under various reaction conditions) [Pan 2000a]; isopentenyl diphosphate + farnesyl diphosphate -> C55-polyprenyl diphosphate + C50-polyprenyl diphosphate + diphosphate (product: product distribution under various reaction conditions. In the presence of excess farnesyl diphosphate the intermediates C25-C50 accumulate) [Pan 2000a]; isopentenyl diphosphate + farnesyl diphosphate -> C55-polyprenyl diphosphate + C50-polyprenyl diphosphate + diphosphate [Shimizu 1998, Chen 2002a, Pan 2000b, Takahashi 2006, Guo 2007]; isopentenyl diphosphate + farnesyl diphosphate -> C55-polyprenyl diphosphate + C50-polyprenyl diphosphate + diphosphate (product: the major product of the wild-type enzyme, and mutant enzymes H103A, V103A, V105A and I62A in presence of Triton is C55-polyprenyl diphosphate. Mutant enzyme L137A produces C55-polyprenyl diphosphate, C60-polyprenyl diphosphate and C65-polyprenyl diphosphate in the ration 55:41:4) [Ko 2001]
Substrates and products in Escherichia coli: (2E,6E)-farnesyl thiodiphosphate + isopentenyl diphosphate -> ? (weak activity, 10000000fold lower than with (2E,6E)-farnesyl diphosphate) [Chen 2002a]; isopentenyl diphosphate + S-farnesyl thiodiphosphate -> ? (weak activity, 10000000fold lower than with farnesyl diphosphate) [Chen 2002a]; farnesyl diphosphate + isopentenyl diphosphate -> diphosphate + di-trans-poly-cis-undecaprenyl diphosphate (the phosphate head group of farnesyl diphosphate is bound to the positively charged Arg residues and the hydrocarbon moiety interacts with hydrophobic amino acids including L85, L88, and F89, located on the alpha3-helix of the enzyme) [Chen 2005]; farnesyl phosphate + isopentenyl diphosphate -> phosphate + di-trans-poly-cis-undecaprenyl diphosphate (low activity) [Chen 2005]; geranyl diphosphate + isopentenyl diphosphate -> diphosphate + ? (less effective than farnesyl diphosphate) [Chen 2005]; geranyl diphosphate + isopentenyl diphosphate -> ? (C10 GPP displays a 90fold larger Km value compared with (2E,6E)-farnesyl diphosphate) [Chen 2005]; geranylgeranyl diphosphate + isopentenyl diphosphate -> diphosphate + ? (as effective as farnesyl diphosphate) [Chen 2005]; geranylgeranyl diphosphate + isopentenyl diphosphate -> ? (containing a larger C20 hydrocarbon tail, is an equally good substrate) [Chen 2005]; isopentenyl diphosphate + isopentenyl diphosphate -> ? [Chen 2005]; role of the hydrocarbon moiety of the allylic substrate in the reaction [Chen 2005]; di-trans-poly-cis-decaprenyl diphosphate + isopentenyl diphosphate -> diphosphate + di-trans-poly-cis-undecaprenyl diphosphate (di-trans-poly-cis-decaprenyl diphosphate is farnesyl diphosphate) [Chang 2003a]; farnesyl diphosphate + isopentenyl diphosphate -> diphosphate + di-trans-poly-cis-undecaprenyl diphosphate (stereochemistry of the reaction) [Guo 2005]; di-trans-poly-cis-decaprenyl diphosphate + isopentenyl diphosphate -> diphosphate + di-trans-poly-cis-undecaprenyl diphosphate (di-trans-poly-cis-decaprenyl diphosphate is farnesyl diphosphate, the diphosphate head group of farnesyl diphosphate is bound to the backbone of NHs pf G29 and R30 as well as the side chains of N28, R30, and R39 through hydrogen bonds, H43 may stabilize the farnesyl cation intermediate during catalysis being near to the C2 carbon of farnesyl diphosphate) [Chang 2004]; isopentenyl diphosphate + geranylgeranyl diphosphate -> C55-polyprenyl diphosphate + C50-polyprenyl diphosphate + diphosphate [Takahashi 2006]
Substrates and products in Escherichia coli: (2E,6E)-farnesyl diphosphate + isopentenyl diphosphate -> diphosphate + di-trans,poly-cis-undecaprenyl diphosphate [Kuo 2008]; 7-(2,6-dimethyl-8-diphospho-2,6-octadienyloxy)-8-methyl-4-trifluoromethyl-chromen-2-one geranyl diphosphate + isopentenyl diphosphate -> ? (fluorescent analogue of (2E,6E)-farnesyl diphosphate, alternative substrate and inhibitor) [Chen 2002b]; (2E,6E)-8-(N-methyl-2-aminobenzoyloxy)-3,7-dimethyl-2,6-octandien-1-diphosphate + 8 isopentenyl diphosphate -> ? (a fluorescent analog of farnesyl diphosphate) [Teng 2011]; 2-nitrileanilinogeranyl diphosphate + 9 isopentenyl diphosphate -> 9 diphosphate + 2-nitrileanilinobactoprenyl diphosphate (the fluorescent substrate analogue undergoes a 2.5fold increase in fluorescence upon isoprenoid chain elongation, and this increase in fluorescence can be utilized to monitor the activity and inhibition of UPPS in 96-well plate assays) [Dodbele 2014]; development of assay methods for UPPS, the difference in substrate utilization between forms of UPPS from different species has major implications for UPPS inhibitor development, assay construction, and the development of polysaccharide biosynthesis probes. 2-Nitrileanilinogeranyl diphosphate (2CNA-GPP) is a general and effective continuous probe for UPPS activity. No activity with 2-amideanilinogeranyl diphosphate due to competition with diphosphate [Dodbele 2014]; (2E,6E)-farnesyl diphosphate + 8 isopentenyl diphosphate -> 8 diphosphate + ditrans,octacis-undecaprenyl diphosphate (the enzyme catalyzes the synthesis of the C55 lipid undecaprenyl diphosphate through eight consecutive condensations of isopentenyl pyrophosphate) [Czarny 2016]
Metals and ions in Escherichia coli: Mg2+ (Mg2+ or Mn2+ required. Optimal concentration for Mg2+ is 1.0 mM) [Fujisaki 1986]; Mg2+ (or Mn2+ required. Optimal concentration 1.0 mM) [Fujisaki 1986]; Mn2+ (or Mg2+ required) [Fujisaki 1986]; Mn2+ (Mn2+ or Mg2+ required) [Fujisaki 1986]; Mn2+ (maximal stimulation at 0.05-0.1 mM, Mg2+ or Mn2+ required) [Fujisaki 1986]; Mg2+ (dependend on) [Pan 2000a]; Mg2+ [Chen 2005]; KCl (activates at 50 mM) [Chang 2003a]; Mg2+ (required, best at 0.5 mM MgCl2, 2 Mg2+ are bound at the subunit interface, binding structure) [Chang 2003a]; Mg2+ (is chelated by His199 and Glu213 from different subunits and possibly plays astructural rather than catalytic role) [Chang 2003a]; sulfate (2 molecules bound per enzyme dimer, 1 at each active site, binding structure) [Chang 2003a]; Mg2+ (role of the metal ion in catalysis, required for binding of isopentenyl diphosphate to the enzyme, best at 1 mM, low activity at 50 mM, Asp26 is required for efficient binding, Mg2+ is bound to the diphosphate of farnesyl diphosphate in the wild-type enzyme, but to the diphosphate of isopentenyl diphosphate in the mutant D26A, Mg2+ is not required for the overall structure stability, overview) [Guo 2005]; Mg2+ (required, enzyme utilizes a Asp-rich motif for substrate binding via Mg2+) [Chang 2004]; Triton (3 Triton (T1, T2, and T3) are located in the two monomers with one on the top portion of the active site tunnel in monomer A and the other two occupying the overall tunnel of monomer B) [Chang 2003b]; Mg2+ (optimal concentration between 0.5 and 2 mM, dependend on) [Apfel 1999]; Mg2+ (required) [Teng 2011, Dodbele 2014, Zhu 2015, Farha 2015]; Mg2+ (required, structures of Mg2+ binding of wild-type and mutant UPPS, overview) [Teng 2012]
Activators (+) in Escherichia coli: Triton X-100 (no activity in absence) [Fujisaki 1986]; Triton X-100 (no activity in the activation by Triton X-100 is almost saturated at a concentration of 0.02%) [Fujisaki 1986]; Phospholipid [Pan 2000a]; Triton (0.01 microM of UPPs with 5 microM of (2E,6E)-farnesyl diphosphate and 50 microM of isopentenyl diphosphate, 0.5 mM MgCl2, and 50 mM KCl in Hepes buffer (pH 7.5) is 190fold less active (0.013 s-1) for the IPP consumption in the absence of Triton) [Pan 2000a]; Triton (the UPPs steady-state kcat value in the presence of 0.1% Triton is 190fold larger than in the absence of Triton) [Pan 2000a]; Triton X-100 (1.5% v/v, 2 molecules are bound in the active site tunnel of the beta-subunit, binding structure) [Chang 2003a]; Triton X-100 [Takahashi 2006]
Inhibitors (-) in Escherichia coli: (2E,6E)-farnesyl thiodiphosphate ((2E,6E)-farnesyl diphosphate analogue) [Chen 2002a]; S-farnesyl thiodiphosphate [Chen 2002a]; farnesol (1 mM) lacking the diphosphate does not inhibit the UPPS reaction; no inhibition by farnesol [Chen 2005]; farnesyl thiodiphosphate [Guo 2005, Teng 2011]; Mg2+ (inhibitory at high concentrations of e.g. 50 mM; inhibitory at high concentrations of e.g. 50 mM) [Guo 2005]; BPH-629 (potent inhibitor) [Guo 2007]; 3-[5-(5,6-dihydrobenzimidazo[1,2-c]quinazolin-6-yl)-2,5-dihydrofuran-2-yl]benzenesulfonamide (barely inhibits UPPS of Escherichia coli; barely inhibits UPPS of Escherichia coli; i.e. HTS04781. contrary to Helicobacter pylori, HTS04781 is almost not inhibitory in Escherichia coli) [Kuo 2008]; N,N'-bis(6-chloro-1,3-benzothiazol-2-yl)methanedisulfonamide (barely inhibits UPPS of Escherichia coli; i.e. BTB06061) [Kuo 2008]; (S)-farnesyl thiodiphosphate (an extremely poor substrate for UPPs) [Chen 2002b]; 7-(2,6-dimethyl-8-diphospho-2,6-octadienyloxy)-8-methyl-4-trifluoromethyl-chromen-2-one geranyl diphosphate (competitive inhibitor, substrate analogue prepared and utilized to study ligand interactions) [Chen 2002b]; (E,E)-[1-3H]-(2-diazo-3-trifluoropropionyloxy)geranyl diphosphate [Apfel 1999]; BPH-629 (bindiing structure in enzyme chain B, overview) [Teng 2012]; Triton X-100 (C55 is retained in the active site for further elongation, whereas the kcat is increased by 190fold under steady-state condition by 0.1% Triton X-100) [Teng 2012]; 2-propanol [Dodbele 2014]; (2S,3R,4S,5S,6R)-2-(3-((4-((3-(4,5-dihydro-1H-imidazol-2-yl)-phenyl)ethynyl)phenyl)ethynyl)phenoxy)-6-(hydroxymethyl)-tetrahydro-2H-pyran-3,4,5-triol [Zhu 2015]; 1,4-bis(6-(1,4,5,6-tetrahydropyrimidin-2-yl)-1H-indol-2-yl)-benzene [Zhu 2015]; 1,4-bis(6-(4,5-dihydro-1H-imidazol-2-yl)-1H-indol-2-yl)benzene [Zhu 2015]; 2,2'-(5,5'-(1,3-phenylenebis(ethyne-2,1-diyl))bis(3-bromo-5,1-phenylene))diethanamine [Zhu 2015]; 2,2'-(E)-ethene-1,2-diylbis[6-(4,5-dihydro-1H-imidazol-2-yl)-1H-indole] [Zhu 2015]; 4,4'-[pentane-1,5-diylbis(oxy)]dibenzenecarboximidamide [Zhu 2015]; screening of inhibitory activities of a series of amidine and bisamidine compounds against Staphylococcus aureus and Escherichia coli, overview [Zhu 2015]; N-[2-[(2-[1-[(3-amino-3-iminopropyl)amino]ethenyl]-1-methyl-1H-imidazol-4-yl)acetyl]-1-methyl-1H-imidazol-4-yl]-N2-(diaminomethylidene)glycinamide (weak inhibition) [Zhu 2015]; N-[3-(4,5-dihydro-1H-imidazol-2-yl)phenyl]-N'-(3-phenoxyphenyl)biphenyl-4,4'-dicarboxamide [Zhu 2015]
Inhibitors (-) in Escherichia coli: N1,N4-bis(4-(4,5-dihydro-1H-imidazol-2-yl)phenyl)-2-nitroterephthalamide [Zhu 2015]; N1,N4-bis(4-(4,5-dihydro-1H-imidazol-2-yl)phenyl)-2-nitroterephthalamide dihydrochloride [Zhu 2015]; N4,N4'-bis(3-(1,4,5,6-tetrahydropyrimidin-2-yl)phenyl)biphenyl-4,4'-dicarboxamide [Zhu 2015]; N4,N4'-bis(3-(4,5-dihydro-1H-imidazol-2-yl)phenyl)-[1,1'-biphenyl]-4,4'-bicarboxamide (i.e. BPH-1358) [Zhu 2015]; N4,N4'-bis(3-(4,5-dihydro-1H-imidazol-2-yl)phenyl)biphenyl-4,4'-bis(carbothioamide) [Zhu 2015]; N4-(3-(4,5-dihydro-1H-imidazol-2-yl)phenyl)-N4'-(3-(hexyloxy)-phenyl)-[1,1-biphenyl]-4,4-dicarboxamide [Zhu 2015]; N4-(3-(4,5-dihydro-1H-imidazol-2-yl)phenyl)-N4'-(3-methoxyphenyl)-[1,1-biphenyl]-4,4-dicarboxamide [Zhu 2015]; N4-(3-(4,5-dihydro-1H-imidazol-2-yl)phenyl)-N4'-3(-(((2S,3R,4S,5S,6R)-3,4,5-trihydroxy-6-(hydroxymethyl)tetrahydro-2H-pyran-2-yl)oxy)phenyl)-[1,1-biphenyl]-4,4-dicarboxamide [Zhu 2015]; [1-hydroxy-2-(3-[3-[3-(2-hydroxy-2,2-bis-phosphono-ethyl)-biphenyl-3-ylsulfamoyl]-benzenesulfonylamino]-biphenyl-3-yl)-1-phosphono-ethyl]-phosphonic acid [Zhu 2015]; clomiphene (inhibits the synthesis of undecaprenyl phosphate, antagonizes the activity of targocil) [Farha 2015]; antagonistic interactions in high-throughput screening and in compound mode of action studies. MIC values and fractional inhibitory concentrations of combinations of clomiphene and antibiotics against strain CA-MRSA USA 300, overview [Farha 2015]; MAC-0110792 [Czarny 2016]; MAC-0547630 (the inhibitor shows great promise as a whole cell-active probe due to its selective and potent inhibition of undecaprenyl diphosphate synthase) [Czarny 2016]; MAC-0557874 [Czarny 2016]; a small-molecule screening platform for the discovery of inhibitors of undecaprenyl diphosphate synthase [Czarny 2016]; targocil [Czarny 2016]; (1-hydroxy-2-phenylethane-1,1-diyl)bis(phosphonic acid) [Jukic 2016]; (1-hydroxy-2-[3'-[(naphthalene-2-sulfonyl)amino][1,1'-biphenyl]-3-yl]ethane-1,1-diyl)bis(phosphonic acid) [Jukic 2016]; (2Z)-2-hydroxy-4-oxo-4-[[3-(3-phenoxyphenyl)propyl]amino]but-2-enoic acid [Jukic 2016]; (2Z)-2-hydroxy-4-[3-[3-(octyloxy)phenoxy]phenyl]-4-oxobut-2-enoic acid [Jukic 2016]; (2Z)-2-hydroxy-4-[4-(octyloxy)phenyl]-4-oxobut-2-enoic acid [Jukic 2016]; (2Z)-4-([3-[3-(hexyloxy)phenyl]propyl]amino)-2-hydroxy-4-oxobut-2-enoic acid [Jukic 2016]; (2Z)-4-[3-[3-(decyloxy)phenoxy]phenyl]-2-hydroxy-4-oxobut-2-enoic acid [Jukic 2016]; (2Z)-4-[[3-([1,1'-biphenyl]-3-yl)propyl]amino]-2-hydroxy-4-oxobut-2-enoic acid [Jukic 2016]
Inhibitors (-) in Escherichia coli: 1-(2-hydroxy-2,2-diphosphonoethyl)-3-phenylpyridin-1-ium [Jukic 2016]; 1-[[3-(hexyloxy)phenyl]methyl]-4-hydroxy-2-oxo-1,2-dihydropyridine-3-carboxylic acid [Jukic 2016]; 2-hydroxy-6-(undecyloxy)benzoic acid [Jukic 2016]; 2-[4-[(E)-2-chloro-1,2-diphenylethenyl]phenoxy]-N,N-diethylethan-1-amine [Jukic 2016]; 2-[[3-(3,4-dimethylphenoxy)phenyl]carbamoyl]benzoic acid [Jukic 2016]; 3-(2-chlorophenyl)-5-methyl-N-[4-(propan-2-yl)phenyl]-1,2-oxazole-4-carboxamide [Jukic 2016]; 3-(4-chlorophenyl)-N'-[(2,4-dihydroxyphenyl)methyl]-1H-pyrazole-5-carbohydrazide [Jukic 2016]; 3-(dibenzo[b,d]furan-4-yl)-1-(2,2-diphosphonoethyl)pyridin-1-ium [Jukic 2016]; 3-([1,1'-biphenyl]-2-yl)-1-(2,2-diphosphonoethyl)pyridin-1-ium [Jukic 2016]; 3-([1,1'-biphenyl]-3-yl)-1-(2,2-diphosphonoethyl)pyridin-1-ium [Jukic 2016]; 3-([1,1'-biphenyl]-3-yl)-1-(2-hydroxy-2,2-diphosphonoethyl)pyridin-1-ium [Jukic 2016]; 3-([1,1'-biphenyl]-4-yl)-1-(2,2-diphosphonoethyl)pyridin-1-ium [Jukic 2016]; 3-fluoro-1-(2-hydroxy-2,2-diphosphonoethyl)pyridin-1-ium [Jukic 2016]; 3-[(2E)-3,7-dimethylocta-2,6-dien-1-yl]-1-(2,2-diphosphonoethyl)pyridin-1-ium [Jukic 2016]; 3-[(5Z)-5-[[5-(2,4-dichlorophenyl)furan-2-yl]methylidene]-4-oxo-2-sulfanylidene-1,3-thiazolidin-3-yl]propanoic acid [Jukic 2016]; 4-(dibenzo[b,d]furan-4-yl)-1-(2-hydroxy-2,2-diphosphonoethyl)pyridin-1-ium [Jukic 2016]; 4-([1,1'-biphenyl]-3-yl)-1-(2,2-diphosphonoethyl)pyridin-1-ium [Jukic 2016]; 4-([1,1'-biphenyl]-4-yl)-1-(2,2-diphosphonoethyl)pyridin-1-ium [Jukic 2016]; 4-[3-[([1,1'-biphenyl]-4-carbonyl)amino]phenoxy]benzene-1,2-dicarboxylic acid [Jukic 2016]; 5-([5-[(1H-benzimidazol-2-yl)sulfanyl]furan-2-yl]methylidene)-1,3-diazinane-2,4,6-trione [Jukic 2016]; 5-benzyl-3-[1-(4-cyclohexylanilino)ethenyl]-4-hydroxy-5,6-dihydropyridin-2(1H)-one [Jukic 2016]; 5-benzyl-4-hydroxy-3-[1-[4-(1H-imidazol-1-yl)anilino]ethenyl]-5,6-dihydropyridin-2(1H)-one [Jukic 2016]; 5-benzyl-N-(4-cyclohexylphenyl)-4-hydroxy-2-oxo-2,5-dihydro-1H-pyrrole-3-carboxamide [Jukic 2016]; 5-benzyl-N-[4-(hexyloxy)phenyl]-4-hydroxy-2-oxo-2,5-dihydro-1H-pyrrole-3-carboxamide [Jukic 2016]; 5-bromo-2-[4-(6-chloro-2,3-dihydro-1H-indole-1-sulfonyl)benzamido]benzoic acid [Jukic 2016]; 6-benzyl-4-hydroxy-3-[1-[4-(1H-imidazol-1-yl)anilino]ethenyl]-5,6-dihydropyridin-2(1H)-one [Jukic 2016]; N-(3,5-dichlorophenyl)-4-hydroxy-2-oxo-5-phenyl-2,5-dihydro-1H-pyrrole-3-carboxamide [Jukic 2016]; N-(4-chlorophenyl)-4-hydroxy-2-oxo-5-phenyl-2,5-dihydro-1H-pyrrole-3-carboxamide [Jukic 2016]
Inhibitors (-) in Escherichia coli: N-(4-cyclohexylphenyl)-4-hydroxy-2-oxo-2,5-dihydro-1H-pyrrole-3-carboxamide [Jukic 2016]; N-(4-cyclohexylphenyl)-4-hydroxy-2-oxo-5-(2-phenylethyl)-2,5-dihydro-1H-pyrrole-3-carboxamide [Jukic 2016]; N-(4-cyclohexylphenyl)-4-hydroxy-2-oxo-5-phenyl-2,5-dihydro-1H-pyrrole-3-carboxamide [Jukic 2016]; N-([1,1'-biphenyl]-4-yl)-4-hydroxy-2-oxo-5-(2-phenylethyl)-2,5-dihydro-1H-pyrrole-3-carboxamide [Jukic 2016]; N-[3-[3,4-di(prop-1-en-2-yl)phenoxy]phenyl][1,1'-biphenyl]-4-carboxamide [Jukic 2016]; N1,N4-bis[4-(4,5-dihydro-1H-imidazol-2-yl)phenyl]-2-nitrobenzene-1,4-dicarboxamide [Jukic 2016]; [(5Z)-5-[[5-(4-chloro-2-methylphenyl)furan-2-yl]methylidene]-4-oxo-2-sulfanylidene-1,3-thiazolidin-3-yl]acetic acid [Jukic 2016]; [1-hydroxy-2-(pyridin-3-yl)ethane-1,1-diyl]bis(phosphonic acid) [Jukic 2016]; [1-hydroxy-2-([1(1),2(1):2(3),3(1)-terphenyl]-1(3)-yl)ethane-1,1-diyl]bis(phosphonic acid) [Jukic 2016]; [1-hydroxy-2-([1(1),2(1):2(3),3(1)-terphenyl]-1(4)-yl)ethane-1,1-diyl]bis(phosphonic acid) [Jukic 2016]; [1-hydroxy-2-([1(1),2(1):2(4),3(1)-terphenyl]-1(3)-yl)ethane-1,1-diyl]bis(phosphonic acid) [Jukic 2016]; [1-hydroxy-2-[([1(1),2(1):2(3),3(1)-terphenyl]-1(3)-yl)oxy]ethane-1,1-diyl]bis(phosphonic acid) [Jukic 2016]; [1-hydroxy-3-([1(1),2(1):2(2),3(1)-terphenyl]-1(3)-yl)propane-1,1-diyl]bis(phosphonic acid) [Jukic 2016]; [1-hydroxy-3-([1(1),2(1):2(3),3(1)-terphenyl]-1(3)-yl)propane-1,1-diyl]bis(phosphonic acid) [Jukic 2016]; [1-hydroxy-3-([1(1),2(1):2(4),3(1)-terphenyl]-1(3)-yl)propane-1,1-diyl]bis(phosphonic acid) [Jukic 2016]; [2-([1,1'-biphenyl]-3-yl)-1-hydroxyethane-1,1-diyl]bis(phosphonic acid) [Jukic 2016]; [2-[3-(dibenzo[b,d]furan-4-yl)phenyl]-1-hydroxyethane-1,1-diyl]bis(phosphonic acid) [Jukic 2016]; [3-(3,4-dichlorophenyl)-4,5-dihydro-1,2-oxazole-5,5-diyl]bis(phosphonic acid) [Jukic 2016]; [3-[4-(dibenzo[b,d]furan-4-yl)phenyl]-1-hydroxypropane-1,1-diyl]bis(phosphonic acid) [Jukic 2016]; [4-([1,1'-biphenyl]-4-yl)butane-1,1-diyl]bis(phosphonic acid) [Jukic 2016]; [hydroxy([1(1),2(1):2(3),3(1)-terphenyl]-1(3)-yl)methylene]bis(phosphonic acid) [Jukic 2016]; [[(9-ethyl-9H-carbazol-3-yl)amino](hydroxy)methylene]bis(phosphonic acid) [Jukic 2016]
Ki in Escherichia coli: 0.0002 mM for (S)-farnesyl thiopyrophosphate [Chen 2002a]; 0.0002 mM for (2E,6E)-farnesyl thiodiphosphate (pH 7.5, 25°C) [Chen 2002a]; 1.1 mM for Mg2+ (pH 7.5, 25°C) [Guo 2005]; 0.00057 mM for 7-(2,6-dimethyl-8-diphospho-2,6-octadienyloxy)-8-methyl-4-trifluoromethyl-chromen-2-one geranyl diphosphate ((2E,6E)-farnesyl diphosphate as a substrate, pH 7.5, 25°C) [Chen 2002b]
IC50 in Escherichia coli: 0.071 mM for N,N'-bis(6-chloro-1,3-benzothiazol-2-yl)methanedisulfonamide [Kuo 2008]; 0.071 mM for 3-[5-(5,6-dihydrobenzimidazo[1,2-c]quinazolin-6-yl)-2,5-dihydrofuran-2-yl]benzenesulfonamide [Kuo 2008]; 0.071 mM for N,N'-bis(6-chloro-1,3-benzothiazol-2-yl)methanedisulfonamide (pH 7.5) [Kuo 2008]; 0.071 mM for N,N'-bis(6-chloro-1,3-benzothiazol-2-yl)methanedisulfonamide (pH 7.5, temperature not specified in the publication) [Kuo 2008]; 0.0013 mM for farnesyl thiodiphosphate (pH 7.5, 25°C, versus (2E,6E)-farnesyl diphosphate) [Teng 2011]; 0.0024-0.0039 mM for farnesyl thiodiphosphate (pH 7.5, 25°C, versus (2E,6E)-8-O-(N-methyl-2-aminobenzoyl)-3,7-dimethyl-2,6-octandien-1-diphosphate) [Teng 2011]; 0.0006 mM for BPH-629 (pH and temperature not specified in the publication) [Teng 2012]; 0.00139 mM for MAC-0557874 (pH and temperature not specified in the publication) [Czarny 2016]; 0.01166 mM for MAC-0110792 (pH and temperature not specified in the publication) [Czarny 2016]; 0.00004 mM for 5-benzyl-3-[1-(4-cyclohexylanilino)ethenyl]-4-hydroxy-5,6-dihydropyridin-2(1H)-one (pH and temperature not specified in the publication, mutant enzyme Y246D) [Jukic 2016]; 0.00012 mM for N-([1,1'-biphenyl]-4-yl)-4-hydroxy-2-oxo-5-(2-phenylethyl)-2,5-dihydro-1H-pyrrole-3-carboxamide (pH and temperature not specified in the publication, mutant enzyme Y246D) [Jukic 2016]; 0.00016 mM for N-(4-cyclohexylphenyl)-4-hydroxy-2-oxo-5-(2-phenylethyl)-2,5-dihydro-1H-pyrrole-3-carboxamide (pH and temperature not specified in the publication, mutant enzyme Y246D) [Jukic 2016]; 0.00024 mM for (2Z)-4-[[3-([1,1'-biphenyl]-3-yl)propyl]amino]-2-hydroxy-4-oxobut-2-enoic acid (pH and temperature not specified in the publication, mutant enzyme Y246D) [Jukic 2016]; 0.0005 mM for (2Z)-2-hydroxy-4-[3-[3-(octyloxy)phenoxy]phenyl]-4-oxobut-2-enoic acid (pH and temperature not specified in the publication, mutant enzyme Y246D) [Jukic 2016]; 0.0005 mM for 5-benzyl-N-(4-cyclohexylphenyl)-4-hydroxy-2-oxo-2,5-dihydro-1H-pyrrole-3-carboxamide (pH and temperature not specified in the publication, mutant enzyme Y246D) [Jukic 2016]; 0.00051 mM for (2Z)-2-hydroxy-4-[4-(octyloxy)phenyl]-4-oxobut-2-enoic acid (pH and temperature not specified in the publication, mutant enzyme Y246D) [Jukic 2016]; 0.00056 mM for (2Z)-4-([3-[3-(hexyloxy)phenyl]propyl]amino)-2-hydroxy-4-oxobut-2-enoic acid (pH and temperature not specified in the publication, mutant enzyme Y246D) [Jukic 2016]; 0.00059 mM for [2-[3-(dibenzo[b,d]furan-4-yl)phenyl]-1-hydroxyethane-1,1-diyl]bis(phosphonic acid) (pH and temperature not specified in the publication, mutant enzyme Y246D) [Jukic 2016]
IC50 in Escherichia coli: 0.00063 mM for 5-benzyl-4-hydroxy-3-[1-[4-(1H-imidazol-1-yl)anilino]ethenyl]-5,6-dihydropyridin-2(1H)-one (pH and temperature not specified in the publication, mutant enzyme Y246D) [Jukic 2016]; 0.00069 mM for [1-hydroxy-2-([1(1),2(1):2(3),3(1)-terphenyl]-1(3)-yl)ethane-1,1-diyl]bis(phosphonic acid) (pH and temperature not specified in the publication, mutant enzyme Y246D) [Jukic 2016]; 0.00091 mM for [1-hydroxy-2-([1(1),2(1):2(4),3(1)-terphenyl]-1(3)-yl)ethane-1,1-diyl]bis(phosphonic acid) (pH and temperature not specified in the publication, mutant enzyme Y246D) [Jukic 2016]; 0.001 mM for 5-bromo-2-[4-(6-chloro-2,3-dihydro-1H-indole-1-sulfonyl)benzamido]benzoic acid (pH and temperature not specified in the publication, mutant enzyme Y246D) [Jukic 2016]; 0.0011 mM for (1-hydroxy-2-[3'-[(naphthalene-2-sulfonyl)amino][1,1'-biphenyl]-3-yl]ethane-1,1-diyl)bis(phosphonic acid) (pH and temperature not specified in the publication, mutant enzyme Y246D) [Jukic 2016]; 0.0013 mM for [1-hydroxy-2-[([1(1),2(1):2(3),3(1)-terphenyl]-1(3)-yl)oxy]ethane-1,1-diyl]bis(phosphonic acid) (pH and temperature not specified in the publication, mutant enzyme Y246D) [Jukic 2016]; 0.0018 mM for [hydroxy([1(1),2(1):2(3),3(1)-terphenyl]-1(3)-yl)methylene]bis(phosphonic acid) (pH and temperature not specified in the publication, mutant enzyme Y246D) [Jukic 2016]; 0.0019 mM for (2Z)-4-[3-[3-(decyloxy)phenoxy]phenyl]-2-hydroxy-4-oxobut-2-enoic acid (pH and temperature not specified in the publication, mutant enzyme Y246D) [Jukic 2016]; 0.002 mM for N-(3,5-dichlorophenyl)-4-hydroxy-2-oxo-5-phenyl-2,5-dihydro-1H-pyrrole-3-carboxamide (pH and temperature not specified in the publication, mutant enzyme Y246D) [Jukic 2016]; 0.002 mM for [1-hydroxy-2-([1(1),2(1):2(3),3(1)-terphenyl]-1(4)-yl)ethane-1,1-diyl]bis(phosphonic acid) (pH and temperature not specified in the publication, mutant enzyme Y246D) [Jukic 2016]; 0.0022 mM for (2Z)-2-hydroxy-4-oxo-4-[[3-(3-phenoxyphenyl)propyl]amino]but-2-enoic acid (pH and temperature not specified in the publication, mutant enzyme Y246D) [Jukic 2016]; 0.0022 mM for 2-hydroxy-6-(undecyloxy)benzoic acid (pH and temperature not specified in the publication, mutant enzyme Y246D) [Jukic 2016]; 0.0031 mM for [1-hydroxy-3-([1(1),2(1):2(2),3(1)-terphenyl]-1(3)-yl)propane-1,1-diyl]bis(phosphonic acid) (pH and temperature not specified in the publication, mutant enzyme Y246D) [Jukic 2016]; 0.0032 mM for 4-[3-[([1,1'-biphenyl]-4-carbonyl)amino]phenoxy]benzene-1,2-dicarboxylic acid (pH and temperature not specified in the publication, mutant enzyme Y246D) [Jukic 2016]

References:
[Baba 1985] Baba, T.; Muth, J.; Allen, C.M. Photoaffinity labeling of undecaprenyl pyrophosphate synthetase with a farnesyl pyrophosphate analogue (1985), J. Biol. Chem., 260, 10467-10473.
[Fujisaki 1986] Fujisaki, S.; Nishino, T.; Katasuki, H. Isoprenoid synthesis in Escherichia coli. Separation and partial purification of four enzymes involved in the synthesis (1986), J. Biochem., 99, 1327-1337.
[Pan 2000a] Pan, J.J.; Chiou, S.T.; Liang, P.H. Product distribution and pre-steady-state kinetic analysis of Escherichia coli undecaprenyl pyrophosphate synthase reaction (2000), Biochemistry, 39, 10936-10942.
[Shimizu 1998] Shimizu, N.; Koyama, T.; Ogura, K. Molecular cloning, expression, and purification of undecaprenyl diphosphate synthase. No sequence similarity between E- and Z-prenyl diphosphate synthases (1998), J. Biol. Chem., 273, 19476-19481.
[Ko 2001] Ko, T.P.; Chen, Y.K.; Robinson, H.; Tsai, P.C.; Gao, Y.G.; Chen, A.P.C.; Wang, A.H.J.; Liang, P.H. Mechanism of product chain length determination and the role of a flexible loop in Escherichia coli undecaprenyl-pyrophosphate synthase catalysis (2001), J. Biol. Chem., 276, 47474-47482.
[Chen 2002a] Chen, Y.H.; Chen, A.P.C.; Chen, C.T.; Wang, A.H.J.; Liang, P.H. Probing the conformational change of Escherichia coli undecaprenyl pyrophosphate synthase during catalysis using an inhibitor and tryptophan mutants (2002), J. Biol. Chem., 277, 7369-7376.
[Pan 2000b] Pan, J.J.; Yang, L.W.; Liang, P.H. Effect of site-directed mutagenesis of the conserved aspartate and glutamate on E. coli undecaprenyl pyrophosphate synthase catalysis (2000), Biochemistry, 39, 13856-13861.
[Chen 2005] Chen, A.P.; Chang, S.Y.; Lin, Y.C.; Sun, Y.S.; Chen, C.T.; Wang, A.H.; Liang, P.H. Substrate and product specificities of cis-type undecaprenyl pyrophosphate synthase (2005), Biochem. J., 386, 169-176.
[Chang 2003a] Chang, S.Y.; Ko, T.P.; Liang, P.H.; Wang, A.H. Catalytic mechanism revealed by the crystal structure of undecaprenyl pyrophosphate synthase in complex with sulfate, magnesium, and triton (2003), J. Biol. Chem., 278, 29298-29307.
[Guo 2005] Guo, R.T.; Ko, T.P.; Chen, A.P.; Kuo, C.J.; Wang, A.H.; Liang, P.H. Crystal structures of undecaprenyl pyrophosphate synthase in complex with magnesium, isopentenyl pyrophosphate, and farnesyl thiopyrophosphate: roles of the metal ion and conserved residues in catalysis (2005), J. Biol. Chem., 280, 20762-20774.
[Chang 2004] Chang, S.Y.; Ko, T.P.; Chen, A.P.; Wang, A.H.; Liang, P.H. Substrate binding mode and reaction mechanism of undecaprenyl pyrophosphate synthase deduced from crystallographic studies (2004), Protein Sci., 13, 971-978.
[Takahashi 2006] Takahashi, S.; Koyama, T. Structure and function of cis-prenyl chain elongating enzymes (2006), Chem. Rec., 6, 194-205.
[Guo 2007] Guo, R.T.; Cao, R.; Liang, P.H.; Ko, T.P.; Chang, T.H.; Hudock, M.P.; Jeng, W.Y.; Chen, C.K.; Zhang, Y.; Song, Y.; Kuo, C.J.; Yin, F.; Oldfield, E.; Wang, A.H. Bisphosphonates target multiple sites in both cis- and trans-prenyltransferases (2007), Proc. Natl. Acad. Sci. USA, 104, 10022-10027.
[Kuo 2008] Kuo, C.; Guo, R.; Lu, I.; Liu, H.; Wu, S.; Ko, T.; Wang, A.H.; Liang, P. Structure-based inhibitors exhibit differential activities against Helicobacter pylori and Escherichia coli undecaprenyl pyrophosphate synthases (2008), J. Biomed. Biotechnol., 2008, 841312.
[Chang 2003b] Chang, S.Y.; Chen, Y.K.; Wang, A.H.; Liang, P.H. Identification of the active conformation and the importance of length of the flexible loop 72-83 in regulating the conformational change of undecaprenyl pyrophosphate synthase (2003), Biochemistry, 42, 14452-14459.
[Chen 2002b] Chen, A.P.; Chen, Y.H.; Liu, H.P.; Li, Y.C.; Chen, C.T.; Liang, P.H. Synthesis and application of a fluorescent substrate analogue to study ligand interactions for undecaprenyl pyrophosphate synthase (2002), J. Am. Chem. Soc., 124, 15217-15224.
[Apfel 1999] Apfel, C.M.; Takacs, B.; Fountoulakis, M.; Stieger, M.; Keck, W. Use of genomics to identify bacterial undecaprenyl pyrophosphate synthetase: cloning, expression, and characterization of the essential uppS gene (1999), J. Bacteriol., 181, 483-492.
[Teng 2011] Teng, K.H.; Chen, A.P.; Kuo, C.J.; Li, Y.C.; Liu, H.G.; Chen, C.T.; Liang, P.H. Fluorescent substrate analog for monitoring chain elongation by undecaprenyl pyrophosphate synthase in real time (2011), Anal. Biochem., 417, 136-141.
[Teng 2012] Teng, K.; Liang, P. Structures, mechanisms and inhibitors of undecaprenyl diphosphate synthase: A cis-prenyltransferase for bacterial peptidoglycan biosynthesis (2012), Bioorg. Chem., 43, 51-57.
[Rush 2010] Rush, J.; Matveev, S.; Guan, Z.; Raetz, C.; Waechter, C. Expression of functional bacterial undecaprenyl pyrophosphate synthase in the yeast rer2DELTA mutant and CHO cells (2010), Glycobiology, 20, 1585-1593.
[Dodbele 2014] Dodbele, S.; Martinez, C.D.; Troutman, J.M. Species differences in alternative substrate utilization by the antibacterial target undecaprenyl pyrophosphate synthase (2014), Biochemistry, 53, 5042-5050.
[Zhu 2015] Zhu, W.; Wang, Y.; Li, K.; Gao, J.; Huang, C.H.; Chen, C.C.; Ko, T.P.; Zhang, Y.; Guo, R.T.; Oldfield, E. Antibacterial drug leads: DNA and enzyme multitargeting (2015), J. Med. Chem., 58, 1215-1227.
[Farha 2015] Farha, M.A.; Czarny, T.L.; Myers, C.L.; Worrall, L.J.; French, S.; Conrady, D.G.; Wang, Y.; Oldfield, E.; Strynadka, N.C.; Brown, E.D. Antagonism screen for inhibitors of bacterial cell wall biogenesis uncovers an inhibitor of undecaprenyl diphosphate synthase (2015), Proc. Natl. Acad. Sci. USA, 112, 11048-11053.
[Czarny 2016] Czarny, T.L.; Brown, E.D. A small-molecule screening platform for the discovery of inhibitors of undecaprenyl diphosphate synthase (2016), ACS Infect. Dis., 2, 489-499 .
[Jukic 2016] Jukic, M.; Rozman, K.; Gobec, S. Recent advances in the development of undecaprenyl pyrophosphate synthase inhibitors as potential antibacterials (2016), Curr. Med. Chem., 23, 464-482 .
[Grabinska 2016] Grabinska, K.A.; Park, E.J.; Sessa, W.C. cis-Prenyltransferase new insights into protein glycosylation, rubber synthesis, and human diseases (2016), J. Biol. Chem., 291, 18582-18590 .